RPI1 (SGD:S000001381)
GO-CAM causal activity model. Organism: Saccharomyces cerevisiae S288C.

Annotated activities:
- RPI1 has GTPase regulator activity [PMID 1649384]
- RPI1 acts in Ras protein signal transduction [PMID 1649384]
- RPI1 acts in positive regulation of transcription by RNA polymerase II [PMID 12455971]
- RPI1 acts in fungal-type cell wall biogenesis [PMID 12455971]
Other statements:
- RPI1 (located in nucleus) [PMID 12455971]